Identification of key genes and pathway related to chemoresistance of small cell lung cancer through an integrative bioinformatics analysis
Identification of key genes and pathway related to chemoresistance of small cell lung cancer through an integrative bioinformatics analysis. Fan-Rui Zeng, et al. Ann Transl Med. 2022 Sep;10(18):968. PMC9577795, F4

The top 10 upregulated DELs and their co-expressed DEGs. (A) Expression of the top 10 upregulated DELs in our microarray data set. (B) The lncRNA-mRNA co-expression network. The DEGs with absolute value of Spearman’s correlation coefficients >0.9 and a P value <0.05 were considered the co-expressed DEGs of the top 10 upregulated DELs. ***, P<0.001. DEG, differentially expressed gene; DEL, differentially expressed lncRNA.

Text mining of the figure suggests these Homo sapiens genes: LNPEP, CPEB3, GHITM, EFHD1, INS, APOC2, LPGAT1, HOXB7, PRELID2, AQP5, FOXA3, CCM2, PENK, SCG2, SLC29A4, ZNF655, PRRX2, INPP5D, RAB32, FOS, RAB40A, ACLY, NPTX1, AMH, ADA, GPR143, EDN2, PEX10, NGFR, CDH19, TSPAN13, PRR15L, HMSD, MELK, CHRNA3, OLFM1, ADAMTS10, ZNF264, STK17A, TFG, GPS1, ZNF831, LGMN, CD74, NEUROD2, KRTCAP3, SLC13A2, MARK3, TTC12, TOM1L2, FUT4, FERMT3, DDX51, GLIS2, STK38L, CYP7B1, SLN, FAM89A, LRTM2, COL23A1, AHNAK, PCK2, TRIB3, MAP6, NTRK2, NLRP2, FOXF2, GLIPR1, CCND2, TEX19, BMP7, NPTX2, DYNLT3, TMEM187, ZNF701, PCSK4, MAPK13, AQP3, SMARCB1, HOXB8, RAB33A, TMEM119, RUSC2, TSPAN15, KRT19, SLC1A7, MED22, WNT11, ELK1, GALR2, RRAGD, SFN, AQP1, KRT8, SGTB, PODN, KRT17, LMTK1, MMS19, PRSS2, RPRML, ZIC3, SHROOM2, GFAP, LRRC15, ASGR1, MASP1, UGT1A3, SSTR3, TRAPPC6B, NEUROG2, RNF113A, VWF, WDR5, PPP2R5D, UBTF, NPY, KCNN1, DGKZ, S100A16, CXADR, DOK3, KCNMB4, GJC2, EVC, MS4A12, TGDS, SACK1E, SCG5, KCTD17
